LPS lipid A biosynthesis in Synechococcus sp. (strain JA-2-3B'a(2-13)) (Cyanobacteria bacterium Yellowstone B-Prime)

Class: Bacterial outer membrane biogenesis

Member: Bifunctional protein GlmU, gene glmU (CYB_2635), UniProt Q2JII9, EC 2.7.7.23, 2.3.1.157
  alpha-D-glucosamine 1-phosphate + acetyl-CoA = N-acetyl-alpha-D-glucosamine 1-phosphate + CoA + H(+) [RHEA:13725]
  N-acetyl-alpha-D-glucosamine 1-phosphate + UTP + H(+) = UDP-N-acetyl-alpha-D-glucosamine + diphosphate [RHEA:13509]
  Cofactors: Mg(2+)
  Location: Cytoplasm
  Evidence for the pathway: by sequence model
Member: UDP-3-O-acylglucosamine N-acyltransferase, gene lpxD (CYB_1289), UniProt Q2JLY8, EC 2.3.1.191
  a UDP-3-O-[(3R)-3-hydroxyacyl]-alpha-D-glucosamine + a (3R)-hydroxyacyl-[ACP] = a UDP-2-N,3-O-bis[(3R)-3-hydroxyacyl]-alpha-D-glucosamine + holo-[ACP] + H(+) [RHEA:53836]
  Evidence for the pathway: by sequence model
